Ortholog: cornulin
KEGG ortholog K23850
Symbol: CRNN

[Functional classification]
* KEGG Orthology (KO) > Brite Hierarchies > Protein families: signaling and cellular processes > Domain-containing proteins not elsewhere classified
* Domain-containing proteins not elsewhere classified > EF-hand domain-containing proteins > Calcium binding proteins

[Genes in model organisms]
* Homo sapiens (human): CRNN
* Mus musculus (house mouse): Crnn
* Rattus norvegicus (rat): Crnn

[References]
* Xu Z et al. Novel human esophagus-specific gene c1orf10: cDNA cloning, gene structure, and frequent loss of expression in esophageal cancer. Genomics 69:322-30 (2000) PMID:11056050
